loganetin (cpd35287) in ModelSEED biochemistry

formula C11H16O5, charge 0, mass 228.244; SMILES COC(=O)C1=CO[C@@H](O)[C@@H]2[C@@H](C)[C@@H](O)C[C@H]12; InChIKey XWOHZIIPBYAMJX-KHBMLBSESA-N

MetaCyc CPD-16441

Formed in:
- NADPH + O2 + H+ + 7-Deoxyloganetin => H2O + NADP + loganetin (rxn42206)
Consumed in:
- UDP-glucose + loganetin <=> UDP + H+ + Loganin (rxn43266)